ZDB-PUB-190706-6 myoblast fusion
Organism: Danio rerio
Type: Gene Ontology causal activity model
Gene products: ppp2r2d

Activities:
1. activity of ppp2r2d [mutant phenotype: PMID 31273193]
   is causally upstream of or within, positive effect (+) myoblast fusion [mutant phenotype: PMID 31273193]
Other statements:
- molecular_function
- myoblast fusion
- ppp2r2d